Regulon: YAP6 regulon
Species: Saccharomyces cerevisiae S288c
Database: YEASTRACT+
Systematic name: YDR259C
Product: Yap6p
Targets: 977 genes: 917 with DNA binding evidence, 75 with expression evidence, 15 with both
Sign: positive means that the factor raises the gene's expression

Chip-on-chip (direct evidence; Workman 2006, PMID 16709784). Strain S288c. Genes bound (11):
RPI1, RHO3, FLO11, MRS1, IME1, RPL43B, IMA2, HXT11, GAC1, YBL029C-A, YBL029W

Chip-on-chip (direct evidence; Tan 2008, PMID 18287073). Strain S288c. Condition: SC medium + MMS (methylmethanesulfonate). Genes bound (24):
COS111, TIM11, PUF6, YGR069W, YGR079W, RPF1, UTP25, MHO1, YJR154W, OAC1, CUE2, DHR2, GAP1, YEH1, YLR255C, YLR460C, HSC82, YMR304C-A, KRE33, PHM7, THI72, RLM1, ARL3, RRP9

ChIP (direct evidence; Tam 2020, PMID 32385261). Strain SK1. Condition: Cells grown until pre-sporulation stage and were shifted to YP medium. Genes bound (1):
IME1

ChIP (direct evidence; Tam 2020, PMID 32385261). Strain SK1. Condition: Exponential cells; nutrient rich conditions. Genes bound (1):
IME1

ChIP (direct evidence; Tam 2020, PMID 32385261). Strain SK1. Condition: Shift from rich medium to pre-sporulation medium (SPO), 0 hours timepoint. Genes bound (1):
IME1

ChIP (direct evidence; Tam 2020, PMID 32385261). Strain SK1. Condition: Shift from rich medium to pre-sporulation medium (SPO), 4 hours timepoint. Genes bound (1):
IME1

Chip-on-chip (direct evidence; Lee 2002, PMID 12399584). Strain S288c. Condition: YPD medium; mid-log phase. Genes bound (164):
TDA8, FLO9, YCL065W, MATALPHA2, MATALPHA1, YCR041W, SOR2, HXT15, RPL13A, RPL31A, BSC1, YDR042C, RAD55, SED1, TVP23, MKC7, CSN9, NVJ3, SPR28, YAP6, APT2, RPL27B, PRP3, SPS2, SPS1,
DLD3, FRD1, YEL045C, YEF1, YEL008W, MIT1, TMA20, ERG28, ACA1, YER158C, AGP3, MOB2, SEC4, VTC2, SAP4, SPR3, ASK10, KEL2, SOL4, MGA1, YRF1-3, YHL042W, YHK8, SPL2, DSE2,
IMA3, SIM1, POG1, QDR1, RPI1, RHO3, YIL100W, PDR11, GAT4, MET28, YAP5, FLO11, YIR020C, MRS1, SEC11, LYS1, NRE1, GTT1, IMA4, YJL220W, HXT9, YJL218W, IMA5, SOP4, RPA34,
PAM16, IME1, RPL43B, AIM25, MNS1, RPS4A, HMS2, YJR157W, HXT16, YKL162C-A, KTI12, PRI2, PTR2, SIR1, YLL053C, AQY2, BUD20, EMP46, SEN2, YPS3, IDP2, YLR294C, ATP14, YLR296W, ACO1,
BDF1, BER1, INA1, COS3, TSL1, SEC59, SOK2, SPO20, YMR135W-A, FET4, PCL1, RHO5, YNL179C, YNL146W, TOP2, RPL16B, RPL9B, LYS9, DSE4, ENB1, IMA2, HXT11, FRE7, STI1, CIN5,
YOR029W, HMS1, RSB1, YOR050C, ATG40, SLP1, GAC1, SYC1, DCI1, LAS17, ODC2, IRC13, YOR314W, SFG1, RPS12, RDR1, RNY1, YFS1, CMR3, YPR064W, YPR148C, YPR195C, ATP8, FUN26, SWH1,
YBL044W, ECM13, PET9, YBL029W, YBL028C, RPL19B, ATP3, ECM8, SLM4, ECM33, SNR190, HXT12, AAP1, SNR57

Chip-on-chip (direct evidence; Harbison 2004, PMID 15343339). Strain S288c. Genes bound (84):
FLO9, YCR018C-A, MAK32, HSP30, YCR102C, ADH7, RDS1, AAD3, CLB3, IWR1, YDL114W, ENA1, RSM10, TVP23, VTC5, YDR543C, YDR544C, YRF1-1, ARI1, ERG26, ECL1, ERG1, YGR176W, PHO81, MSR1,
HXT4, AHT1, OYE2, SSM4, YJL218W, TOH1, CAL4, SFC1, YLL065W, IZH3, FRE8, RPS0B, YLR460C, YLR463C, YLR465C, YRF1-5, YML131W, VAN1, YMR103C, IMP1, YIM2, YIM1, YMR172C-A, DDR48, YMR173W-A,
MMT1, MRPL24, RNT1, ROY1, YMR315W, YMR320W, YRF1-6, YNL338W, YNL337W, ZWF1, YNL134C, TOM7, FRE4, CSS3, CIN5, YOR029W, STD1, YOR050C, HUA2, YOR318C, HSH49, YPR126C, YPR127W, YPR202W, YPR203W,
FLO1, YBL113C, YBL112C, YBL111C, YBL109W, RPL23A, OLA1, BET4, MAD2

Chip-on-chip (direct evidence; Harbison 2004, PMID 15343339). Strain S288c. Condition: YPD medium; mid-log phase. Genes bound (93):
SOR2, HXT15, BSC1, YDR042C, SED1, YAP6, APT2, YDR442W, DSF1, FRD1, GLY1, YEL045C, IES6, UTR2, MIT1, ACA1, YER158C, VTC2, KEL2, MGA1, SBP1, IMA3, POG1, RPI1, RHO3,
SGA1, GAT4, VLD1, FLO11, YIR020C, MRS1, SEC11, DAL81, NRE1, IMA4, HXT9, REE1, IMA5, RPA34, IME1, RPL43B, RPS4A, YJR146W, HMS2, HXT16, SOR1, KTI12, MMO1, FLO10, YLL053C,
AQY2, BUD20, RPL10, GAL2, SEN2, YPS3, YLR294C, ATP14, YLR296W, INA1, ATR1, BUD22, SPO20, GID8, GAT2, FET4, RPS3, MFA2, TCB2, SUN4, DSE4, ENB1, IMA2, HXT11, GRE2,
RPS19A, RSB1, GAC1, SYC1, DCI1, LAS17, DFR1, SFG1, RPS12, CMR3, ROX1, YPR148C, NCE102, PET9, YBL029W, YIL171W, HXT12, AAP1

Chip-on-chip (direct evidence; Tan 2008, PMID 18287073). Strain S288c. Condition: SC medium + CDDP (cis-diamminedichloroplatinum ). Genes bound (49):
YBR116C, TKL2, SSE2, VVS1, HBT1, STP4, GPM2, ARO3, HXT6, HSP31, CEM1, HSP12, BNA6, GPG1, ARO5, NQM1, CTT1, SOL4, GND2, NCA3, ILV3, PIR3, FMP46, MTD1, SHM2,
TFS1, YLR297W, ADE13, MSC1, YMR090W, ADE17, ALD3, SIP18, YMR196W, YMR315W, NNR1, EGO4, HPF1, MDH2, ARG1, ADE2, RDL1, UIP4, GCV3, ADE1, BNA4, UGA2, YRO2, HSP26

ChIP (direct evidence; Venters 2009, PMID 19124666). Strain S288c. Genes bound (300):
FES1, IML3, RCF3, GBP2, ADP1, PGK1, RRP43, YCR087C-A, SSB1, GCS1, WHI4, YDL218W, ASF2, SEC31, UFD2, DHH1, YDL144C, CDC48, TSR1, GPD1, GPM2, RPN4, RPT2, PSF1, RAD61,
HEM13, DOS2, ALT2, HPR1, HTA1, YDR248C, YDR262W, RSC3, HNT2, SUM1, IPK1, PEP7, SKP1, PAL1, SEM1, FRQ1, EFT2, MUS81, DLD3, IES6, GTA1, RAD23, MCM3, YEL025C, PRE1,
BIM1, AFG3, SPC25, EDC2, YEN1, ERG28, SPO73, SAP1, ISD11, YER076C, SBH1, TRP2, SWI4, AVT6, FTR1, LSM5, PEA2, GCG1, BCK2, BRR2, TOG1, MOB2, BST1, BLM10, GCN20,
HIS2, YFR035C, DUG1, HXK1, ADH4, ANK1, ADE57, VRG4, YPT32, COX4, TOS3, MON1, RPS2, RPL28, TOS8, TIM21, SRB5, VOA1, YGR130C, PBP1, RNR4, QCR9, XKS1, SLI1, PET54,
PEX21, SOL4, COQ6, SLH1, COS6, LAG1, NEL1, YHR078W, CTM1, YHR138C, RPL42B, DCD1, ATG7, PFS1, SIM1, RHO3, SEC24, YIL108W, YIL102C, FYV10, SDS3, PKP1, GVP36, YIL014C-A, MNT3,
TIR3, CFD1, IRC24, CBP1, ACO2, YJL163C, DAS1, MTC1, UTP10, SPC1, RBH2, OSM1, CDC8, RSM26, ABM1, YJR115W, ATP2, MCM22, JEN1, STE6, MNN4, EBP2, MCD4, DBR1, LTV1,
BLI1, NFU1, IXR1, AIM29, TRZ1, SRL3, SSA2, DPS1, YEH1, TEN1, PML1, SIC1, YLR108C, CFT2, DPH6, ATG38, CDC42, HSP60, EXG1, REC102, NUP2, REH1, SST2, NAB6, VAN1,
TAF13, UFO1, TEM1, YMR013W-A, YET2, MCM1, ERB1, YTA12, CTF13, EUC1, PKR1, RRB1, JLP2, GYL1, MRPL24, CLN1, TAF7, MTF1, RNA1, FAA4, RKR1, MLO1, URA10, RCE1, YKU70,
ADH6, RPL18B, SQS1, PPN2, NNR1, WHI3, CHS1, SRP1, PSD1, RPL42A, INN1, ALF1, SRV2, SPC98, NAF1, MLS1, SWS2, IMP4, MSG5, YNL040W, BCL1, SNF12, SEC12, SOL1, PET494,
FPK1, NOG2, CSS3, ENB1, FRE7, BSC6, HRT1, RPL18A, MCH4, SHR5, YOL107W, IRA2, AVO1, APM4, MAM3, GPM3, PSH1, LAG2, TOS7, YOL013W-A, HRD1, SLG1, EXO1, ASE1, SGO1,
YVC1, RPT5, RIO1, SIA1, SME1, GET4, ISU2, RPT4, BUD7, SFG1, MRS2, TFB6, HFI1, YPL229W, CET1, MMT2, APL5, GUP2, KES1, RNY1, ATP4, GCR1, TIP41, JID1, FCY1,
TMH18, SKI3, MAK16, DEP1, YBL055C, RCR1, SCO2, SPT7, IKS1, VPS53, YBR219C, YDR034C-D, YER175W-A, YGL007C-A, YLR157C-A, YML045W, DGR1, YNL067W-B, MCO10, COA2, YBR196C-B, AAP1, YGR174W-A, YHR213W-B, PLS1

Chip-on-chip (direct evidence; Ni 2009, PMID 19487574). Strain S288c. Condition: SD medium + NaCl 0,6M 30'. Genes bound (375):
YAL064W, FLO9, CYC8, TEF2, ICS2, EHT1, MCM7, OM14, AGP1, KCC4, RVS161, HSP30, PMP1, SYP1, HCM1, SOR2, HXT15, PRR2, RPL41A, RPL35B, PPH21, PCL2, CDC48, RXT3, RPL31A,
RPS29B, TSR1, STP4, SIT4, MRP10, BSC1, GPD1, GPM2, MCD1, NTH1, SNQ2, ENA1, RSM10, YDR042C, NRG1, IPT1, SNF11, SED1, SLU7, VTC5, ENT5, SND1, CCT6, HSP78, YAP6,
SSD1, SUR2, GIC2, HXT7, HXT6, HXT3, APT2, TRS31, GNP1, SMT3, SNA2, STL1, DSF1, HXT13, SDD1, HAT2, POL5, GLY1, IES6, UTR2, PMP2, GTT3, MIT1, MNN1, SBH2,
GPA2, MIG3, ACA1, FCY2, ALD5, SER3, SSA4, COM2, RPS26B, YER137C, YER158C, GCG1, CHD1, BMH1, YFL051C, ACT1, MOB2, MDJ1, HSP12, VTC2, HXK1, HXK2, MIG2, RPS26A, TOS3,
SUT1, RCK1, RPL24A, RPL30, CGR1, MSB2, RPS25A, ERG25, YGR067C, CLB1, TPO2, CBF2, THI4, CHO2, RTS3, RNR4, KEL2, MGA1, RIE1, ENO1, BGL2, COS8, OCA5, WSC4, RIM4,
RPS20, ERG11, YHR022C, YHR033W, HXT4, HXT1, ROF1, IMA3, CSS1, FLX1, SIM1, POG1, QDR2, RPI1, XBP1, SGA1, RGI2, VHR1, RPL34B, PIG2, PDR11, TIR3, GAT4, VLD1, LYS1,
IMA4, HXT9, IMA5, HXT8, CIS3, ASF1, SET4, IME1, VPS25, URA8, RSM7, YJR115W, RPS4A, HMS2, HXT16, SOR1, COS5, MNN4, PTK1, FAS1, PIR1, PIR3, RMA1, APE1, HSL1,
CWP1, MSN4, ASK1, SFK1, PHD1, IXR1, MAE1, TFA1, SFT1, RPL14A, KAE1, YKR041W, YKR075C, PTR2, FLO10, YLL053C, AQY2, ISA1, HSP104, KNS1, AAT2, PDC1, YLR108C, AHP1, CCW12,
HOG1, SEC10, RPS31, ECM22, NDL1, HAP1, GSY2, ATP14, EXG1, ACO1, RPL38, YLR326W, TMA10, NMA1, MID2, RPS25B, FKS1, RPL26A, YLR345W, BDF1, DUS3, SFP1, GAG1, YML131W, YML6,
MIN4, YAP1, PLB1, HXT2, ERG5, SOK2, SPO20, ISF1, GID8, GAT2, RPL13B, RPS16A, NDE1, DDR48, HSC82, CLN1, PFK2, YMR206W, HOR7, YMR265C, RSN1, LCB1, PRC1, LIP1, SCW10,
FKS3, GAS1, FET4, PCL1, WSC2, POP3, ZWF1, YNL194C, YNL193W, RHO5, MFA2, TCB2, SUN4, AQR1, SSN8, SIS1, LST8, FRE4, DSE4, YNR071C, HXT17, MAN2, IMA2, HXT11, HPF1,
GRE2, ALR1, ZEO1, ADH1, PHM7, MAM3, GPD2, DDR2, RPP2A, PLB3, TIR2, AUS1, HMS1, STD1, RSB1, ETT1, YOR062C, RPL3, RGS2, GAC1, TUF1, WTM1, RPL33B, DFR1, ENV9,
SRL1, TPO4, MOD5, HEM4, YOR292C, RPS10A, YOR302W, MCH5, SFG1, FAA1, YOR342C, PUT4, CIN1, GDS1, DIP5, CLN2, BBP1, ATG41, FAS2, USV1, FLC1, GUP2, RPL33A, EEB1, GCR1,
ALD6, LCL1, IRC15, SWI1, SUT2, CMR3, YPR015C, GLN1, YPR063C, ROX1, NVJ2, RPL11A, ALE2, NOC4, ASN1, YPR148C, NCE102, TPO3, TDA6, GDB1, AQY1, CLN3, CYC3, CDC19, SSA1,
EFB1, FLO1, YAR061W, AAR2, FUI1, PRE7, YBL029C-A, YBL029W, YRO2, TIP1, BAP2, TAT1, HSP26, SPT7, TEC1, YBR085C-A, PRY1, UBX6, VPS53, LYS20, YER053C-A, YIL171W, GIP2, HXT12, AAP1

Chip-on-chip (direct evidence; Ni 2009, PMID 19487574). Strain S288c. Condition: SD medium. Genes bound (37):
RAD16, PSA1, AGE1, YEA6, TIR1, ZRG8, YER034W, TDH3, RTA1, RPS0A, YHB1, SCW4, SBP1, RHO3, FAA3, DAL1, DAL4, DAL3, MGA2, RPA34, RSF2, HAP4, NUP120, BUD20, RPL10,
ATR1, MOT3, ICY1, RPS3, RCF2, RPS15, FSF1, YTM1, HSH49, CUP9, RIB1, HEK2

Luciferase - wt vs TF mutant (indirect evidence; Rietzschel 2015, PMID 25368382). Strain S288c. Condition: Cells were grown for 12h in SD medium supplemented with 1mM FeCl2. The luciferase activities were determined and normalized to protein concentration. Cells harboring the empty vector served as a control. Luciferase activities were determined in DELTAyap5 cells harboring plasmids pCCC1-LUX (CCC1 promoter) or pYRE-LUX (hybrid promoter that consists of the two YREs of the CCC1 promoter and the LEU1 cor. Genes positively regulated (1):
CCC1

smFISH - WT vs. TF triple mutant (indirect evidence; Tam 2020, PMID 32385261). Strain SK1. Condition: Exponential cells; nutrient rich conditions. Genes negatively regulated (1):
IME1

Microarray analysis - WT vs TF Deletion (indirect evidence; Reimand 2010, PMID 20385592). Strain BY4741; S288C; R1158. Condition: Standard YPD conditions Dataset ewxtracted from The Longhorn Array Database (LAD). Transcription factor gene deletion. Genes negatively regulated (39):
PHO5, YBR144C, YBR209W, PHO89, YDR220C, PHM6, MRX10, PFU1, YER039C-A, YFL051C, KAP114, ARO8, COX13, YGL138C, MPS2, EAT1, YGR016W, YHR212C, IMA3, ATG45, SMT1, GSM1, YJL022W, CTK1, RRP14,
MMO1, RQT4, SIR1, BRE2, SMA2, RCH1, BIO3, HXT11, IZH2, CIN5, SPO19, YJL086C, YCL022C, YFL013W-A

Microarray analysis - WT vs TF Deletion (indirect evidence; Reimand 2010, PMID 20385592). Strain BY4741; S288C; R1158. Condition: Standard YPD conditions Dataset ewxtracted from The Longhorn Array Database (LAD). Transcription factor gene deletion. Genes positively regulated (34):
MAL32, LRE1, PGS1, MFG1, PRR2, FYV1, YDR061W, BMH2, APC4, UME6, YDR262W, VPS72, SMB1, OXA1, BUR6, FET5, YFR006W, YHS7, UBP7, BAT2, RMA1, GAP1, PAM18, YLR217W, MOT3,
HSC82, GYL1, DFG5, SNZ2, MSB3, WHI2, ARP8, SWI1, BRN1
